Organism: Homo sapiens
Source: CollecTRI
Content: signed transcription factor to target gene interactions collected from curated and text-mined resources

Repressed targets (3):
- ALDOA (aldolase, fructose-bisphosphate A): SIGNOR; PMID 17900823
- E2F3 (E2F transcription factor 3): TRRUST; PMID 23060449
- E2F4 (E2F transcription factor 4): TRRUST; PMID 23060449

Targets with no sign in the literature, counted as activated by default (3):
- ID1 (inhibitor of DNA binding 1): TRRUST; PMID 21876767
- IFNG (interferon gamma): IntAct; PMID 23543754
- ZNF274 (zinc finger protein 274): TRRUST; PMID 21170338

Transcription factor: TRIM28 (tripartite motif containing 28)
